Arhgap1: innate immunity interactions
Curated in InnateDB. Organism: Mus musculus.

Eed interacts with Arhgap1 (physical association). coimmunoprecipitation, stem cell, embryo, PMID 24457600; affinity chromatography technology, PMID 24457600